protein PAXX
KEGG ortholog K25772
Symbol: PAXX

Functional classification
KEGG Orthology (KO) > Brite Hierarchies > Protein families: genetic information processing > DNA repair and recombination proteins
DNA repair and recombination proteins > Eukaryotic type > DSBR (double strand breaks repair) > NHEJ (non-homologous end-joining) > Other NHEJ factors

Genes in model organisms
Homo sapiens (human): PAXX
Mus musculus (house mouse): Paxx
Rattus norvegicus (rat): Paxx
Danio rerio (zebrafish): paxx

Cross-references
GO: 0070182

References
Tadi SK et al. PAXX Is an Accessory c-NHEJ Factor that Associates with Ku70 and Has Overlapping Functions with XLF. Cell Rep 17:541-555 (2016) doi:10.1016/j.celrep.2016.09.026
